C2a-C2b:*-X:C2b-C2b
KEGG reaction class RC01399 (atom-type changes at the reaction centre, the different atoms and the matched atoms)

## Substrate-product pairs
  trans-1,2-Dichloroethene / Vinyl chloride
  cis-1,2-Dichloroethene / Vinyl chloride

## Reactions
  trans-1,2-Dichloroethene + 2 H+ <=> Vinyl chloride + Hydrochloric acid (R05502)
  cis-1,2-Dichloroethene + 2 H+ <=> Vinyl chloride + Hydrochloric acid (R05503)

## Pathways
  Chloroalkane and chloroalkene degradation (rn00625)
  Metabolic pathways (rn01100)
  Microbial metabolism in diverse environments (rn01120)
